Pathway figure: Involvement of metabolism in viral genome detection
Paper: The Influence of Metabolism on Immune Response: A Journey to Understand Immunometabolism in the Context of Viral Infection. Daed El Safadi, et al. Viruses. 2023 Dec;15(12). PMC10748259, F7
Text mining of the figure suggests these Homo sapiens genes: TLR9, CGAS, TLR7, TLR8, TLR3, IRF7, TBK1, IRF3, TRAF5, TRAF3, TRAF2, MAVS

Caption: Involvement of metabolism in viral genome detection. The study of the influence of metabolic pathways on the detection of viral pathogens reveals the intricate relationship between metabolic players and viral genome detection. The mTORC1 pathway and S6K, which is a part of this major signaling pathway, have shown their role in promoting cGAS/STING and TLR-dependent detection pathways. On the other hand, aerobic glycolysis and its final metabolite, lactate, interact negatively with the RLR-dependent detection pathway, notably by inhibiting MAVS
